Organism: Geobacter sp. (strain M21)

Sub-pathway: AMP from IMP
Step 1 of 2: Adenylosuccinate synthetase, gene purA (GM21_0565), UniProt C6DZQ7, EC 6.3.4.4
  IMP + L-aspartate + GTP = N(6)-(1,2-dicarboxyethyl)-AMP + GDP + phosphate + 2 H(+) [RHEA:15753]
  Cofactors: Mg(2+)
  Location: Cytoplasm
  Evidence for the pathway: by sequence model

Pathway: AMP biosynthesis via de novo pathway (purine metabolism) in Geobacter sp. (strain M21).
